Non-canonical ‘third messengers’ regulating the p53-MDM2 nexus
The Role of Nuclear Phosphoinositides in the p53-MDM2 Nexus. Jeong Hyo Lee, et al. Cells. 2025 Aug;14(15). PMC12346208, F2

A model of non-canonical ‘third messengers’ regulating the p53-MDM2 nexus. PITPs transport PI from the membrane into the nucleus, initiating the PIPylation process. PI4KIIα, PIPKIα, and IPMK sequentially convert PI into various PIPn species. These nuclear PIPns modulate the p53-MDM2 nexus and, consequently, regulate several critical cancer-related biological processes. Question marks indicate pathways that have not yet been experimentally validated

Candidate Homo sapiens genes, from OCR of the figure and alias matching: MDM2, IPMK, PDK1
